Data on one enzyme class from the literature (BRENDA) (part 1 of 6)
Reaction: (3R)-3-hydroxyacyl-CoA + poly[(R)-3-hydroxyalkanoate]n = CoA + poly[(R)-3-hydroxyalkanoate]n+1
Natural substrates and products in Cupriavidus necator: 3-hydroxybutyryl-CoA + [(R)-3-hydroxybutanoate]n -> [(R)-3-hydroxybutanoate]n+1 + CoA [Cho 2012]; (3R)-3-hydroxyacyl-CoA + poly[(R)-3-hydroxyalkanoate]n -> CoA + poly[(R)-3-hydroxyalkanoate]n+1 [Satoh 2022]
Substrates and products in Cupriavidus necator: (R)-3-hydroxybutyryl-CoA + [(R)-3-hydroxybutanoate]n -> [(R)-3-hydroxybutanoate](n+1) + CoA [Yuan 2001, Rehm 2002, Normi 2005a, Normi 2005b]; (R)-3-hydroxypentanoyl-CoA + [(R)-3-hydroxypentanoate]n -> [(R)-3-hydroxypentanoate](n+1) (activity is 10% of the reaction with 3-hydroxybutyryl-CoA) [Yuan 2001]; no or less than 1% of the activity with 3-hydroxybutyryl-CoA: (R)-3-hydroxyhexanoyl-CoA, 3-hydroxypropionyl-CoA, (S)-3-hydroxybutyryl-CoA, (2R,3R)-2-methyl-3-hydroxylbutyryl-CoA, (R)-3-hydroxybutyryl (D)-pantetheine thioester, 4-hydroxybutyryl-CoA, (R)-lactyl-CoA [Yuan 2001]; 3-hydroxybutyryl-CoA + [(R)-3-hydroxybutanoate]n -> [(R)-3-hydroxybutanoate](n+1) + CoA (Ralstonia eutropha synthase possesses an essential catalytic dyad (C319-H508) in which the C319 is involved in covalent catalysis. A conserved Asp, D480, is not required for acylation of C319 by sT-CoA and is proposed to function as a general base catalyst to activate the hydroxyl of HBCoA for ester formation) [Jia 2001]; 3-hydroxybutyryl-CoA + [(R)-3-hydroxybutanoate]n -> [(R)-3-hydroxybutanoate](n+1) + CoA (acylation of C319 causes a shift of the monomeric form of the synthase to its dimeric form, and this shift is accompanied by a substantial increase in its specific activity and a substantial decrease in the lag phase of polymer formation) [Wodzinska 1996]; structure-function relationship of PhaCs, and substrate specificity, overview [Chek 2019]; (R,S)-3-hydroxybutyryl-CoA + 3-hydroxypropionate -> poly(3-hydroxybutyrate-co-3-hydroxypropionate) + CoA [Satoh 2022]; (R,S)-3-hydroxybutyryl-CoA + 4-hydroxy-2-methylbutyrate -> poly(3-hydroxybutyrate-co-4-hydroxy-2-methylbutyrate) + CoA [Satoh 2022]; (R,S)-3-hydroxybutyryl-CoA + 5-hydroxyvalerate -> poly(3-hydroxybutyrate-co-5-hydroxyvalerate) + CoA [Satoh 2022]; (R,S)-3-hydroxybutyryl-CoA + glycolate-CoA -> CoA + poly[3-hydroxybutyrate (3HB)]-beta-poly[glycolate (GL)-ran-3HB] (polymerization of GL-CoA and 3HB-CoA) [Satoh 2022]; (R,S)-3-hydroxypropionyl-CoA + 6-hydroxyhexanoate -> poly(3-hydroxybutyrate-co-6-hydroxyhexanoate) + CoA [Satoh 2022]; synthesis of 3HB-based binary copolymers containing 3HP, 4H2MB, 5HV, and 6HHx as secondary monomer units by recombinant chimeric enzyme PhaCAR in Escherichia coli. PhaCAR can efficiently incorporate 2HB and GL units into polymers. Using this enzyme, PHA block copolymers, P(2HB)-b-(3HB), P(GL-ran-3HB)-b-P(3HB), and P(GL-co-3HBco-3HHx)-b-P(3HB-co-3HHx) are synthesized. 2HB-containing ternary copolymer production is conducted using 3HB, 3HP, and LMC HAs in combination. The enzyme shows preference of PhaCAR for 3HB and 3HP monomers. Substrate specificity of chimeric enzyme PhaCAR, detailed overview [Satoh 2022]
KM in Cupriavidus necator: 0.19 mM for (R)-3-hydroxybutyryl-CoA (25°C, pH 7.0, wild-type enzyme, based on one catalytic site in a dimeric enzyme) [Normi 2005b]; 0.32 mM for (R)-3-hydroxybutyryl-CoA (25°C, pH 7.0, mutant enzyme G4D, based on one catalytic site in a dimeric enzyme) [Normi 2005b]
kcat in Cupriavidus necator: 26 s-1 for (R)-3-hydroxybutyryl-CoA (25°C, pH 7.0, mutant enzyme G4D, based on one catalytic site in a dimeric enzyme) [Normi 2005b]; 44 s-1 for (R)-3-hydroxybutyryl-CoA (25°C, pH 7.0, wild-type enzyme, based on one catalytic site in a dimeric enzyme) [Normi 2005b]
Specific activity in Cupriavidus necator: 3-8 µmol/min/mg (pooled monomeric and dimeric fractions of Strep2-PhaCRe, 30°C, pH not specified in the publication) [Cho 2012]; 36 µmol/min/mg (purified recombinant Strep2-PhaCRe, 30°C, pH not specified in the publication) [Cho 2012]
Function in Cupriavidus necator: physiological function (class I PHB synthase, PhaC, from Ralstonia eutropha catalyzes the formation of PHB from (R)-3-hydroxybutyryl-CoA, ultimately resulting in the formation of insoluble granules, the polymer elongation rate is much faster than the initiation rate) [Cho 2012]; evolution (there is a total of four classes of PhaCs, where class I, III, and IV prefer to synthesize PHASCL containing 3-5 carbons in the monomer unit, while class II PhaC prefers to synthesize PHAMCL which contains 6-14 carbons in the monomer unit) [Chek 2019]; malfunction (mutation of residues T348, F361, S506, A510, H523, and L537 affects the positioning of the catalytic triad residues, while mutation of class I/II-conserved Phe420 of PhaCCn to serine greatly reduced the lag phase and affects the enzyme's dimerization) [Chek 2019]; residue Ala510 of PhaCCn is near catalytic His508 and may be involved in the open-close regulation, which presumably play an important role in substrate specificity and activity. Class I/II-conserved Phe420 of PhaCCn is one of the residues involved in dimerization. Structure comparisons and structure-function relationship of PhaCs, overview. A flexible CAP subdomain is observed covering the alpha/beta core subdomain from the top. The conformation of the CAP subdomain is the key indicator of the enzyme's active status. A short stretch of highly dynamic amino acids named LID region in the partially opened PhaCCn-CAT undergoes structural changes to allow substrate entry. The catalytic triad residues come together in the core, forming a catalytic pocket, indicating the involvement of the catalytic triad in the catalysis. Ala510 of PhaCCn and its corresponding residues in other PhaCs are important in regulating the enzymes' substrate specificities [Chek 2019]; physiological function (PHA synthase (PhaC) is the key enzyme in the polymerization of polyhydroxyalkanoates (PHAs)) [Chek 2019]; physiological function (PhaCAR is a class I 2HA-incorporating PHA synthase. Class I PHA synthases can recognize unusual long-main-chain hydroxyalkanoates (LMC HAs, C4 or more in the main-chain) monomers, such as 4-hydroxybutyrate (4HB) and 5-hydroxyvalerate (5HV)) [Satoh 2022]
Variants in Cupriavidus necator: C319A (less than 0.0005% of the wild-type activity) [Jia 2001]; D480N (0.004% of the wild-type activity) [Jia 2001]; H481Q (20% of the wild-type activity) [Jia 2001]; H508Q (less than 0.0005% of the wild-type activity) [Jia 2001]; A372_C382del (no detectable activity) [Rehm 2002]; C438G (no detectable activity) [Rehm 2002]; D281_D290del (no detectable activity) [Rehm 2002]; E267K (40% of wild-type activity) [Rehm 2002]; E578_A589del (no detectable activity) [Rehm 2002]; L446K (15% of wild-type activity, no change in substrate specificity) [Rehm 2002]; fusion proteins composed of an N-terminal class II PHA synthase region (PhaCPa from Pseudomonas aeruginosa) and a C-terminal class I PHA synthase region (PhaCRe from Ralstonia eutropha) are constructed [Rehm 2002]; T231I (no detectable activity) [Rehm 2002]; T323S (no detectable activity) [Rehm 2002]; V585_A589del (no detectable activity) [Rehm 2002]; Y445F (38% of wild-type activity, no change in substrate specificity) [Rehm 2002]; F420A (poly(3-hydroxybutyrate) content is about 20% of wild-type value) [Normi 2005a]; F420C (poly(3-hydroxybutyrate) content is about 35% of wild-type value) [Normi 2005a]; f420D (poly(3-hydroxybutyrate) content is about 20% of wild-type value) [Normi 2005a]; F420E (poly(3-hydroxybutyrate) content is about 10% of wild-type value) [Normi 2005a]; F420G (poly(3-hydroxybutyrate) content is about 20% of wild-type value) [Normi 2005a]; F420H (poly(3-hydroxybutyrate) content is about 35% of wild-type value) [Normi 2005a]; F420I (poly(3-hydroxybutyrate) content is about 30% of wild-type value) [Normi 2005a]; F420K (poly(3-hydroxybutyrate) content is about 35% of wild-type value) [Normi 2005a]; F420L (poly(3-hydroxybutyrate) content is about 35% of wild-type value) [Normi 2005a]; F420M (poly(3-hydroxybutyrate) content is about 40% of wild-type value) [Normi 2005a]; F420N (poly(3-hydroxybutyrate) content is about 45% of wild-type value) [Normi 2005a]; F420Q (poly(3-hydroxybutyrate) content is about 30% of wild-type value) [Normi 2005a]; F420R (poly(3-hydroxybutyrate) content is about 30% of wild-type value) [Normi 2005a]; F420S (F420S enzyme has a significant decrease in its lag phase compared to that of the wild-type enzyme. Poly(3-hydroxybutyrate) content is about 85% of wild-type value) [Normi 2005a]; F420T (poly(3-hydroxybutyrate) content is about 35% of wild-type value) [Normi 2005a]; F420V (poly(3-hydroxybutyrate) content is about 35% of wild-type value) [Normi 2005a]
Variants in Cupriavidus necator: F420W (poly(3-hydroxybutyrate) content is about 25% of wild-type value) [Normi 2005a]; F420Y (poly(3-hydroxybutyrate) content is about 35% of wild-type value) [Normi 2005a]; G4D/F420S (mutant shows a higher poly(3-hydroxybutyrate) content and in vivo concentration of PhaCRe enzyme than the F420S mutant, the molecular weight of the poly(3-hydroxybutyrate) polymer of the double mutant is similar to that of the F420S mutant) [Normi 2005a]; F396L (about 40% of the poly(3-hydroxybutyrate) content compared to wild-type) [Normi 2005b]; G4A (poly(3-hydroxybutyrate) content of Escherichia coli harboring mutant PhaCRe is 14% of Ralstonia eutropha wild-type value. Poly(3-hydroxybutyrate) produced by mutant has higher molecular weights with that of the wild-type) [Normi 2005b]; G4C (poly(3-hydroxybutyrate) content of Escherichia coli harboring mutant PhaCRe is 24% of Ralstonia eutropha wild-type value. Poly(3-hydroxybutyrate) produced by mutant has higher molecular weights with that of the wild-type) [Normi 2005b]; G4D (poly(3-hydroxybutyrate) content of Escherichia coli harboring mutant PhaCRe is 58% of Ralstonia eutropha wild-type value. Poly(3-hydroxybutyrate) produced by mutant has higher molecular weights with that of the wild-type) [Normi 2005b]; G4E (poly(3-hydroxybutyrate) content of Escherichia coli harboring mutant PhaCRe is 58% of Ralstonia eutropha wild-type value. Poly(3-hydroxybutyrate) produced by mutant has higher molecular weights with that of the wild-type) [Normi 2005b]; G4F (poly(3-hydroxybutyrate) content of Escherichia coli harboring mutant PhaCRe is 45% of Ralstonia eutropha wild-type value. Poly(3-hydroxybutyrate) produced by mutant has higher molecular weights with that of the wild-type) [Normi 2005b]; G4H (poly(3-hydroxybutyrate) content of Escherichia coli harboring mutant PhaCRe is 56% of Ralstonia eutropha wild-type value. Poly(3-hydroxybutyrate) produced by mutant has higher molecular weights with that of the wild-type) [Normi 2005b]; G4I (poly(3-hydroxybutyrate) content of Escherichia coli harboring mutant PhaCRe is 56% of Ralstonia eutropha wild-type value. Poly(3-hydroxybutyrate) produced by mutant has rather similar molecular weights with that of the wild-type) [Normi 2005b]; G4K (poly(3-hydroxybutyrate) content of Escherichia coli harboring mutant PhaCRe is 58% of Ralstonia eutropha wild-type value. Poly(3-hydroxybutyrate) produced by mutant has higher molecular weights with that of the wild-type) [Normi 2005b]
Variants in Cupriavidus necator: G4L (poly(3-hydroxybutyrate) content of Escherichia coli harboring mutant PhaCRe is 2% of Ralstonia eutropha wild-type value. Poly(3-hydroxybutyrate) produced by mutant has higher molecular weights with that of the wild-type) [Normi 2005b]; G4M (poly(3-hydroxybutyrate) content of Escherichia coli harboring mutant PhaCRe is 24% of Ralstonia eutropha wild-type value. Poly(3-hydroxybutyrate) produced by mutant has higher molecular weights with that of the wild-type) [Normi 2005b]; G4N (poly(3-hydroxybutyrate) content of Escherichia coli harboring mutant PhaCRe is 57% of Ralstonia eutropha wild-type value. Poly(3-hydroxybutyrate) produced by mutant has higher molecular weights with that of the wild-type) [Normi 2005b]; G4P (poly(3-hydroxybutyrate) content of Escherichia coli harboring mutant PhaCRe is 54% of Ralstonia eutropha wild-type value. Poly(3-hydroxybutyrate) produced by mutant has higher molecular weights with that of the wild-type) [Normi 2005b]; G4Q (poly(3-hydroxybutyrate) content of Escherichia coli harboring mutant PhaCRe is 55% of Ralstonia eutropha wild-type value. Poly(3-hydroxybutyrate) produced by mutant has rather similar molecular weights with that of the wild-type) [Normi 2005b]; G4R (poly(3-hydroxybutyrate) content of Escherichia coli harboring mutant PhaCRe is 54% of Ralstonia eutropha wild-type value. Poly(3-hydroxybutyrate) produced by mutant has higher molecular weights with that of the wild-type) [Normi 2005b]; G4S (poly(3-hydroxybutyrate) content of Escherichia coli harboring mutant PhaCRe is 56% of Ralstonia eutropha wild-type value. Poly(3-hydroxybutyrate) produced by mutant has rather similar molecular weights with that of the wild-type) [Normi 2005b]; G4T (poly(3-hydroxybutyrate) content of Escherichia coli harboring mutant PhaCRe is 56% of Ralstonia eutropha wild-type value. Poly(3-hydroxybutyrate) produced by mutant has rather similar molecular weights with that of the wild-type) [Normi 2005b]; G4V (poly(3-hydroxybutyrate) content of Escherichia coli harboring mutant PhaCRe is 12% of Ralstonia eutropha wild-type value. Poly(3-hydroxybutyrate) produced by mutant has higher molecular weights with that of the wild-type) [Normi 2005b]; G4W (poly(3-hydroxybutyrate) content of Escherichia coli harboring mutant PhaCRe is 13% of Ralstonia eutropha wild-type value. Poly(3-hydroxybutyrate) produced by mutant has higher molecular weights with that of the wild-type) [Normi 2005b]; G4Y (poly(3-hydroxybutyrate) content of Escherichia coli harboring mutant PhaCRe is 54% of Ralstonia eutropha wild-type value. Poly(3-hydroxybutyrate) produced by mutant has higher molecular weights with that of the wild-type) [Normi 2005b]
Variants in Cupriavidus necator: N208D (about 40% of the poly(3-hydroxybutyrate) content compared to wild-type) [Normi 2005b]; C319A (site-directed mutagenesis) [Cho 2012]; A510S (mutant is able to synthesize a lactate-3-hydroxybutanoate copolymer containing 7 mol% lactate and with a averge molecular weight of 320000 Da. The polymer contains a high ratio of an LA-LA-LA triad sequence) [Ochi 2013]; A510X (mutation corresponds to position 481 in the class II lactate polymerizing polyhydroxyalkanoate synthase PhaC1PsSTQK, in which Gln481Lys is essential to its lactate polymerizing activity. Among 19 A510X mutants, 15 synthesize lactate-3-hydroxybutanoate copolymers) [Ochi 2013]; mutation of Phe333 may directly impact the geometry of the catalytic Asp447 in the dimer. Since Phe333 and His448 are highly conserved in class I and II PhaC, it is highly possible that this architecture is shared among synthases from different classes [Chek 2019]; establishment of Escherichia coli as a microbial secretion platform for 3-hydroxybutyrate oligomer and its end-capped forms using chain transfer reaction-mediated polyhydroxyalkanoate synthases, overview [Miyahara 2019]; engineering of a chimeric polyhydroxyalkanoate (PHA) synthase PhaCAR is composed of N-terminal portion of Aeromonas caviae PHA synthase and C-terminal portion of Ralstonia eutropha (Cupriavidus necator) PHA synthase. PhaCAR has a unique and useful capacity to synthesize the block PHA copolymer poly(2-hydroxybutyrate-block-3-hydroxybutyrate) [P(2HB-beta-3HB)] in engineered Escherichia coli from exogenous 2HB and 3HB. Synergy of valine and threonine supplementation on poly(2-hydroxybutyrate-block-3-hydroxybutyrate) synthesis in engineered Escherichia coli expressing chimeric polyhydroxyalkanoate synthase, overview. Incorporate the amino acid-derived 2-hydroxyalkanoate (2HA) units using PhaCAR and the 2HA-CoA-supplying enzymes lactate dehydrogenase (LdhA) and CoA transferase (HadA). Cells harboring the genes for PhaCAR, LdhA, and HadA, as well as for the 3HB-CoA-supplying enzymes beta-ketothiolase and acetoacetyl-CoA reductase, are cultivated with supplementation of four hydrophobic amino acids, i.e. leucine, valine, isoleucine, and phenylalanine, in the medium. No hydrophobic amino acid-derived monomers are incorporated into the polymer, which is most likely because of the strict substrate specificity of PhaCAR, except for P(2HB-co-3HB) which is produced with Val supplementation. The copolymer is likely P(2HB-beta-3HB) based on proton nuclear magnetic resonance analysis. Dual supplementation with Thr and Val shows synergy on the 2HB fraction of the polymer. Val supplementation promotes the 2HB synthesis likely by inhibiting the metabolism of 2-oxobutyrate into Ile and/or activating Thr dehydratase. PhaCAR spontaneously synthesizes poly(2HB-block-3-hydroxybutyrate) [P(2HB-beta-3HB)] from the mixture of 2HB and 3HB supplemented in the medium. Poly(2-hydroxybutyrate-block-3-hydroxybutyrate) [P(2HA-beta-3HB)] biosynthesis pathways from threonine in engineered Escherichia coli and proposed role of valine, overview [Sudo 2020]
Variants in Cupriavidus necator: translationally fusing a target protein to PHA synthase using a self-cleaving intein as linker, intracellular production of PHA beads is achieved. Upon isolation of respective PHA beads the soluble pure target protein is released by a simple pH shift to pH 6.0. The utility of this approach is exemplified by producing six target proteins, including Aequorea victoria green fluorescent protein (GFP), Mycobacterium tuberculosis vaccine candidate Rv1626, the immunoglobulin G (IgG) binding ZZ domain of protein A derived from Staphylococcus aureus, human tumor necrosis factor alpha (TNFalpha), human granulocyte colony-stimulating factor (G-CSF), and human interferon alpha 2beta (IFNalpha2beta) [Du 2017]; sequence-regulating polyhydroxyalkanoate synthase PhaCAR is a chimeric enzyme comprising PhaCs from Aeromonas caviae and Ralstonia eutropha (Cupriavidus necator). Generation and evaluation of an versatile aliphatic polyester biosynthesis system for producing random and block copolymers composed of 2-, 3-, 4-, 5-, and 6-hydroxyalkanoates using the sequence-regulating polyhydroxyalkanoate synthase PhaCAR, overview [Satoh 2022]
Subunits in Cupriavidus necator: dimer (it is suggested that a dimeric form of the enzyme is involved in elongation) [Jia 2001]; x * 66000, (His)6-tagged wild-type and G4D mutant PhaCRe, SDS-PAGE [Normi 2005b]; dimer (2 * 64000, PhaC, SDS-PAGE) [Cho 2012]; monomer (1 * 64000, PhaC, SDS-PAGE) [Cho 2012]; dimer [Chek 2019]; structure analysis and comparison. Domain organization of class I PhaCCn from Cupriavidus necator. Monomer-dimer equilibration of PhaC [Chek 2019]
Molecular weight in Cupriavidus necator: 66000 Da (x * 66000, (His)6-tagged wild-type and G4D mutant PhaCRe, SDS-PAGE) [Normi 2005b]; 64000 Da (1 * 64000, PhaC, SDS-PAGE) [Cho 2012]; 64000 Da (2 * 64000, PhaC, SDS-PAGE) [Cho 2012]
Temperature optimum in Cupriavidus necator: 30 °C (assay at) [Cho 2012]; 30 °C (in vivo assay at) [Miyahara 2019]
Cloning in Cupriavidus necator: construction of (His)6-tagged Ralstonia eutropha PHA synthase gene, expression in Escherichia coli [Yuan 2001]; mutant enzymes expressed in Escherichia coli [Rehm 2002]; wild-type and (His)6-tagged PhaCRe, expression in Escherichia coli. Wild-type enzyme expressed in Escherichia coli shows 35% of the enzyme from Ralstonia eutropha [Normi 2005b]; a synthetic operon for polyhydroxyalkanoate biosynthesis designed to yield high levels of PHA synthase activity in vivo is constructed by positioning a genetic fragment encoding beta-ketothiolase and acetoacetyl-CoA reductase behind a modified synthase gene containing an Escherichia coli promoter and ribosome binding site. Plasmids containing the synthetic operon and the native Alcaligenes eutrophus PHA operon are transformed into Escherichia DH5 alpha and analyzed for polyhydroxybutyrate production. The molecular weight of polymer isolated from recombinant Escherichia coli containing the modified synthase construct is lower than that of the polymer from Escherichia coli containing the native Alcaligenes eutrophus operon. A further decrease in polyester molecular weight is observed with increased induction of the PHA biosynthetic genes in the synthetic operon. Comparison of the enzyme activity levels of PHA biosynthetic enzymes in a strain encoding the native operon with a strain possessing the synthetic operon indicates that the amount of polyhydroxyalkanoate synthase in a host organism plays a key role in controlling the molecular weight and the polydispersity of polymer [Sim 1997]; construction of an N-terminally Strep2-tagged PhaC, Strep2-PhaCRe, and integration into the Ralstonia eutropha genome in place of wild-type phaC and functional expression without a lag phase of CoA release in the enzyme reaction, functional expression of Strep2-PhaCRe in Escherichia coli strain BL21(DE3) showing a lag phase in CoA release [Cho 2012]; exypression in Escherichia coli [Thomson 2013]; gene phaC (H16_A1437) [Chek 2019]; gene phaC, recombinant expression in Escherichia coli strain BW25113 and in its mutant variant BW25113 DELTAadhE, a alcohol dehydrogenase-deficient mutant strain. The heterologous expression of Cupriavidus necator Pha synthase leads to very lo secretory production and a very low amount of 3-hydroxybutyrate oligomers in relation to 3-hydroxybutyrate monomers in the wild-type and mutant BW25113 strains. 3HBOs are secreted by the recombinant BW25113 and BW25113 DELTAadhE strains [Miyahara 2019]
Cloning in Cupriavidus necator: gene phaC, recombinant expression of the chimeric mutant enzyme PhaCAR in Escherichia coli [Sudo 2020]; recombinant expression of the enzyme used as a fusion protein with a self-cleaving intein linker for production of the fused proteins, e.g. Aequorea victoria green fluorescent protein (GFP), Mycobacterium tuberculosis vaccine candidate Rv1626, the immunoglobulin G (IgG) binding ZZ domain of protein A derived from Staphylococcus aureus, human tumor necrosis factor alpha (TNFalpha), human granulocyte colony-stimulating factor (G-CSF), and human interferon alpha 2beta (IFNalpha2beta) in the Escherichia coli system. A pH or thiol inducible intein is employed in combination with PHA beads for target protein production and purification, method evaluation, overview [Du 2017]
Purification in Cupriavidus necator: recombinant N-terminally Strep2-tagged PhaC from Ralstonia eutropha by affinity chromatography. Strep2-PhaCRe co-purifies with the phasin protein, PhaP1, and with soluble polyhydroxybutyrate of 350 kDa MW in a high-molecular weight complex and in monomeric/dimeric forms with no associated PhaP1 or polyhydroxybutyrate [Cho 2012]; one-step purification protocol [Thomson 2013]
Application in Cupriavidus necator: synthesis (heterologous expression in Escherichia coli with simultaneous overexpression of chaperone proteins. Compared to expression of synthase alone (14.55 mg per liter), coexpression with chaperones results in the production of larger total quantities of enzyme, including a larger proportion in the soluble fraction. The largest increase is seen when the GroEL/GroES system is coexpressed, resulting in approximately 6fold greater enzyme yields (82.37 mg per liter) than in the absence of coexpressed chaperones. The specific activity of the purified enzyme is unaffected by coexpression with chaperones) [Thomson 2013]; synthesis (mutant A510S is able to synthesize a lactate-3-hydroxybutanoate copolymer containing 7 mol% lactate and with a averge molecular weight of 320000 Da. The polymer contains a high ratio of an LA-LA-LA triad sequence) [Ochi 2013]; synthesis (biodegradable bio-based polyhydroxyalkanoate (PHA) is gaining much attention as a promising biomaterial that can replace some conventional petroleum-based plastics especially the single use plastics. The most studied class I PhaC from Cupriavidus necator (PhaCCn) is often used as a study model to increase its ability to incorporate medium-chain length (MCL) monomers into PHA) [Chek 2019]; biotechnology (recombinant protein production and purification from Escherichia coli is often accompanied with expensive and complicated procedures, especially for therapeutic proteins. By using an intein cleavable polyhydroxyalkanoate synthase fusion, recombinant proteins can be first produced and sequestered on a natural resin, the polyhydroxyalkanoate (PHA) inclusions, then separated from contaminating host proteins via simple PHA bead isolation steps, and finally purified by specific release into the soluble fraction induced by a pH reduction) [Du 2017]

Enzyme: EC 2.3.1.304: poly[(R)-3-hydroxyalkanoate] polymerase.
Class: Transferases > Acyltransferases > Transferring groups other than aminoacyl groups
Synonyms: BP-M-CPF4, broad-range class I PhaCAc, CLAOCE_21140, CLAOCE_21150, CLAOCE_21150/21140, class I PHA synthase, Class I PhaC, class I PhaCRe, class I PHB synthase, Class I poly(R)-hydroxyalkanoic acid synthase, class I polyhydroxyalkanoate synthase, class I polyhydroxybutyrate synthase, Class I synthase, Class II PHA polymerizing enzyme, class II PHA synthase, Class II PhaC, class II PhaC1, class III PHA synthase, class III PHB synthase, class III polyhydroxyalkanoate synthase, class III polyhydroxybutyrate synthase, class III synthase, class IV PHA synthase, H16_A1437, HPTL0263, HPTL0635, HPTL1376, intracellular polyhydroxyalkanoate synthase, P(3HB) synthase, PHA polymerase, PHA synthase, PHA synthase 1, PHA synthase I, PHA synthase II, PHA synthase III, PhaC, PhaC type II, PhaC-II, PhaC1, PhaC1P-5, PhaC1Pp, PhaC1Ps, PhaC1SG, PhaC2, PhaC2P-5, PhaC2Ps, PhaC2SG, PhaCAc, PhaCAv, phaCBP-M-CPF4, PhaCCc, PhaCCn-CAT, PhaCCs, PhaCCs-CAT, phaCCv, PhaCPhaEAv, PhaCRe, PhaE, PhaEC, PhaECAv, PhaRCBm, PhaRCYB4, PHB synthase, PhbC, PhbCRe, phbC_2, phbE, poly(3-hydroxybutyrate) synthase, poly(hydroxyalkanoic acid) synthase, poly-3-hydroxybutyrate synthase, poly-beta-hydroxybutyrate synthase, polyhydroxyalkanoate (PHA) synthase, polyhydroxyalkanoate synthase, polyhydroxyalkanoate synthase 1, polyhydroxyalkanoate synthase synthase, polyhydroxyalkanoic acids synthase, polyhydroxyalkanoic synthase I, polyhydroxyalkanoic synthase II, polyhydroxyalkanoic synthase III, polyhydroxybutyrate synthase, Q667_12980, TH-1_PHB synthase_HPTL_0263, TH-1_PHB synthase_HPTL_0635, TH-1_PHB synthase_HPTL_1376, type I PHA synthase, type I polyhydroxyalkanoate synthase, type II PHA synthase, type II PhaC1, type II polyhydroxyalkanoate synthase, type II Pseudomonas PHA synthase 1, type III PHA synthase, type-III PHA synthase, YdcS
KEGG pathways: Butanoate metabolism
MetaCyc pathways: polyhydroxybutanoate biosynthesis; polyhydroxydecanoate biosynthesis
Protein in Cupriavidus necator: studied in [Yuan 2001, Jia 2001, Rehm 2002, Normi 2005a, Wodzinska 1996, Normi 2005b, Sim 1997, Cho 2012]; phaC (P23608) [Thomson 2013, Ochi 2013, Satoh 2022]; phaC (P23608) (i.e. Ralstonia eutropha) [Chek 2019, Miyahara 2019, Sudo 2020, Du 2017]
Names used in Cupriavidus necator: class I PHA synthase [Yuan 2001, Rehm 2002]; class I PhaCRe [Yuan 2001]; class I polyhydroxybutyrate synthase [Jia 2001, Cho 2012]; poly(3-hydroxybutyrate) synthase [Rehm 2002]; PhaCRe [Normi 2005a, Normi 2005b, Sudo 2020]; PHB synthase [Wodzinska 1996]; polyhydroxybutyrate synthase [Wodzinska 1996]; type I polyhydroxyalkanoate synthase [Normi 2005b]; class I PHB synthase [Cho 2012]; PhaC [Cho 2012, Thomson 2013, Ochi 2013, Chek 2019, Sudo 2020]; Class I PhaC [Chek 2019]; H16_A1437 (locus name) [Chek 2019]; PHA synthase [Chek 2019, Miyahara 2019, Sudo 2020, Du 2017]; PhaCCn-CAT [Chek 2019]; PhbC [Chek 2019]; polyhydroxyalkanoate synthase [Miyahara 2019, Sudo 2020, Du 2017]; class I 2HA-incorporating PHA synthase [Satoh 2022]; PhaCAR [Satoh 2022]; sequence-regulating polyhydroxyalkanoate synthase PhaCAR [Satoh 2022]

References:
[Yuan 2001] Yuan, W.; Jia, Y.; Tian, J.; Snell, K.D.; Muh, U.; Sinskey, A.J.; Lambalot, R.H.; Walsh, C.T.; Stubbe, J. Class I and III polyhydroxyalkanoate synthases from Ralstonia eutropha and Allochromatium vinosum: characterization and substrate specificity studies (2001), Arch. Biochem. Biophys., 394, 87-98.
[Jia 2001] Jia, Y.; Yuan, W.; Wodzinska, J.; Park, C.; Sinskey, A.J.; Stubbe, J. Mechanistic studies on class I polyhydroxybutyrate (PHB) synthase from Ralstonia eutropha: class I and III synthases share a similar catalytic mechanism (2001), Biochemistry, 40, 1011-1019.
[Rehm 2002] Rehm, B.H.; Antonio, R.V.; Spiekermann, P.; Amara, A.A.; Steinbuchel, A. Molecular characterization of the poly(3-hydroxybutyrate) (PHB) synthase from Ralstonia eutropha: in vitro evolution, site-specific mutagenesis and development of a PHB synthase protein model (2002), Biochim. Biophys. Acta, 1594, 178-190.
[Normi 2005a] Normi, Y.M.; Hiraishi, T.; Taguchi, S.; Sudesh, K.; Najimudin, N.; Doi, Y. Site-directed saturation mutagenesis at residue F420 and recombination with another beneficial mutation of Ralstonia eutropha polyhydroxyalkanoate synthase (2005), Biotechnol. Lett., 27, 705-712.
[Wodzinska 1996] Wodzinska, J.; Snell, K.D.; Rhomberg, A.; Sinskey, A.J.; Biemann, K.; Stubbe, J. Polyhydroxybutyrate synthase: Evidence for covalent catalysis (1996), J. Am. Chem. Soc., 118, 6319-6320.
[Normi 2005b] Normi, Y.M.; Hiraishi, T.; Taguchi, S.; Abe, H.; Sudesh, K.; Najimudin, N.; Doi, Y. Characterization and properties of G4X mutants of Ralstonia eutropha PHA synthase for poly(3-hydroxybutyrate) biosynthesis in Escherichia coli (2005), Macromol. Biosci., 5, 197-206.
[Sim 1997] Sim, S.J.; Snell, K.D.; Hogan, S.A.; Stubbe, J.; Rha, C.; Sinskey, A.J. PHA synthase activity controls the molecular weight and polydispersity of polyhydroxybutyrate in vivo (1997), Nat. Biotechnol., 15, 63-67.
[Cho 2012] Cho, M.; Brigham, C.J.; Sinskey, A.J.; Stubbe, J. Purification of polyhydroxybutyrate synthase from its native organism, Ralstonia eutropha: implications for the initiation and elongation of polymer formation in vivo (2012), Biochemistry, 51, 2276-2288.
[Thomson 2013] Thomson, N.; Saika, A.; Ushimaru, K.; Sangiambut, S.; Tsuge, T.; Summers, D.; Sivaniah, E. Efficient production of active polyhydroxyalkanoate synthase in Escherichia coli by coexpression of molecular chaperones (2013), Appl. Environ. Microbiol., 79, 1948-1955.
[Ochi 2013] Ochi, A.; Matsumoto, K.; Ooba, T.; Sakai, K.; Tsuge, T.; Taguchi, S. Engineering of class i lactate-polymerizing polyhydroxyalkanoate synthases from Ralstonia eutropha that synthesize lactate-based polyester with a block nature (2013), Appl. Microbiol. Biotechnol., 97, 3441-3447.
[Chek 2019] Chek, M.F.; Hiroe, A.; Hakoshima, T.; Sudesh, K.; Taguchi, S. PHA synthase (PhaC) interpreting the functions of bioplastic-producing enzyme from a structural perspective (2019), Appl. Microbiol. Biotechnol., 103, 1131-1141 .
[Miyahara 2019] Miyahara, Y.; Hiroe, A.; Tsuge, T.; Taguchi, S. Microbial secretion platform for 3-hydroxybutyrate oligomer and its end-capped forms using chain transfer reaction-mediated polyhydroxyalkanoate synthases (2019), Biotechnol. J., 14, e1900201 .
[Sudo 2020] Sudo, M.; Hori, C.; Ooi, T.; Mizuno, S.; Tsuge, T.; Matsumoto, K. Synergy of valine and threonine supplementation on poly(2-hydroxybutyrate-block-3-hydroxybutyrate) synthesis in engineered Escherichia coli expressing chimeric polyhydroxyalkanoate synthase (2020), J. Biosci. Bioeng., 129, 302-306 .
[Du 2017] Du, J.; Rehm, B. Purification of target proteins from intracellular inclusions mediated by intein cleavable polyhydroxyalkanoate synthase fusions (2017), Microb. Cell Fact., 16, 184 .
[Satoh 2022] Satoh, K.; Kawakami, T.; Isobe, N.; Pasquier, L.; Tomita, H.; Zinn, M.; Matsumoto, K. Versatile aliphatic polyester biosynthesis system for producing random and block copolymers composed of 2-, 3-, 4-, 5-, and 6-hydroxyalkanoates using the sequence-regulating polyhydroxyalkanoate synthase PhaCAR (2022), Microb. Cell Fact., 21, 84.